urolithin B
Homo sapiens, Comparative Toxicogenomics Database, MeSH C000595064

Urolithin B results in decreased activity of protein:
- MMP2, MMP9 (PMID 39755131)

Effects on cell and tissue processes:
- urolithin B results in decreased cell population proliferation, in Caco-2 Cells (PMID 32179165)
- urolithin B results in increased negative regulation of cell migration, in MDA-MB-231 Cells (PMID 39755131)
